Hematopoietic progenitor cell differentiation enabled by il1b Drer
Organism: Danio rerio
Type: Gene Ontology causal activity model
Gene products: il1b

Activities:
1. activity of il1b [mutant phenotype: PMID 32810442]
   is causally upstream of or within positive regulation of hematopoietic progenitor cell differentiation [mutant phenotype: PMID 32810442]